Olfr1377 (MGI:MGI:3031211)
Organism: Mus musculus
Type: Gene Ontology causal activity model

Annotated activities:
- Or1ad1 acts causally upstream of or within sensory perception of smell [sequence alignment: PMID 14611657]
- Or1ad1 acts causally upstream of or within G protein-coupled receptor signaling pathway [sequence alignment: PMID 14611657]
- Or1ad1 has olfactory receptor activity [sequence alignment: PMID 14611657]
Other statements:
- Or1ad1 (located in membrane) [sequence alignment: PMID 14611657]